MNXR196761: quinoline 2-oxidoreductase

Reaction: 7-hydroxyquinolin-2(1H)-one + a reduced two electron carrier = quinolin-7-ol + Acceptor + H2O
Not balanced or not checked.
Compounds:
- 7-hydroxyquinolin-2(1H)-one (MNXM1363666; chebi:48987), C9H7NO2, charge 0, SMILES O=C1C=CC2=CC=C(O)C=C2N1
- a reduced two electron carrier (MNXM36; metacycM:Donor-H2), H4*, charge 0, SMILES [H][*]([H])([H])[H]
- quinolin-7-ol (MNXM7730; chebi:48980), C9H7NO, charge 0, SMILES OC1=CC2=NC=CC=C2C=C1
- Acceptor (MNXM8975; keggC:C00028)
- H2O (WATER; mnx:WATER), H2O, charge 0, SMILES [H]O[H]
EC numbers: 1.3.99.17 (quinoline 2-oxidoreductase)

The same reaction in each source database:
- MetaCyc RXN-14153: quinolin-7-ol + an oxidized electron carrier + H2O = 7-hydroxyquinolin-2(1H)-one + a reduced two electron carrier
